Organism: Baumannia cicadellinicola subsp. Homalodisca coagulata

Sub-pathway: AMP from IMP
Step 1 of 2: Adenylosuccinate synthetase, gene purA (BCI_0577), UniProt Q1LSQ9, EC 6.3.4.4
  IMP + L-aspartate + GTP = N(6)-(1,2-dicarboxyethyl)-AMP + GDP + phosphate + 2 H(+) [RHEA:15753]
  Cofactors: Mg(2+)
  Location: Cytoplasm
  Evidence for the pathway: by sequence model

Pathway: AMP biosynthesis via de novo pathway (purine metabolism) in Baumannia cicadellinicola subsp. Homalodisca coagulata.
